# MFS transporter, SP family, solute carrier family 2 (facilitated glucose transporter), member 1
KEGG ortholog K07299
Symbol: SLC2A1, GLUT1

Pathways
HIF-1 signaling pathway (map04066)
Efferocytosis (map04148)
Insulin secretion (map04911)
Thyroid hormone signaling pathway (map04919)
Adipocytokine signaling pathway (map04920)
Glucagon signaling pathway (map04922)
Insulin resistance (map04931)
Bile secretion (map04976)
Human T-cell leukemia virus 1 infection (map05166)
Pathways in cancer (map05200)
Renal cell carcinoma (map05211)
Central carbon metabolism in cancer (map05230)
Diabetic cardiomyopathy (map05415)

Diseases
Hereditary stomatocytosis (H00232)
Idiopathic generalized epilepsies (H00808)
Primary dystonia (H00831)
GLUT1 deficiency syndrome (H00836)
Cryohydrocytosis (H02002)

Functional classification
KEGG Orthology (KO) > Brite Hierarchies > Protein families: signaling and cellular processes > Transporters
Transporters > Solute carrier family (SLC) > SLC2: Facilitative GLUT transporter
Transporters > Major facilitator superfamily (MFS) > Sugar transporters > Sugar porter (SP) family

Genes in model organisms
Homo sapiens (human): SLC2A1
Mus musculus (house mouse): Slc2a1
Caenorhabditis elegans (nematode): fdgt-1, R09B5.11
Rattus norvegicus (rat): Slc2a1
Danio rerio (zebrafish): slc2a1b, slc2a1c, slc2a1a

Cross-references
GO: 0005355
TC: 2.A.1.1.28

References
Zhao FQ and Keating AF. Functional properties and genomics of glucose transporters. Curr Genomics 8:113-28 (2007) doi:10.2174/138920207780368187
Wood IS and Trayhurn P. Glucose transporters (GLUT and SGLT): expanded families of sugar transport proteins. Br J Nutr 89:3-9 (2003) doi:10.1079/BJN2002763
Mueckler M et al. Sequence and structure of a human glucose transporter. Science 229:941-5 (1985) PMID:3839598
